5-Hydroxyxanthotoxin (cpd01893) in ModelSEED biochemistry

formula C12H7O5, charge -1, mass 232.0; SMILES COc1c2occc2c([O-])c2ccc(=O)oc12; InChIKey XPFCGZWOHNGDSP-UHFFFAOYSA-M

Synonyms: 4-hydroxy-9-methoxy-7H-furo[3,2-g]chromen-7-one; 9-methoxy-7-oxo-7H-furo[3,2-g]chromen-4-olate

KEGG C02951; MetaCyc CPD-15055; ChEBI 78326

Formed in:
- 5,8-dihydroxypsoralen <=> 5-Hydroxyxanthotoxin + Demethylated-methyl-acceptors (rxn28479)
- 8-methoxyfuranocoumarin <=> 5-Hydroxyxanthotoxin (rxn28480)
- O2 + Methoxsalen + reduced [NADPH--hemoprotein reductase] <=> H2O + 2 H+ + 5-Hydroxyxanthotoxin + oxidized [NADPH--hemoprotein reductase] (rxn54399)
- O2 + Methoxsalen + Reduced flavin <=> H2O + 2 H+ + 5-Hydroxyxanthotoxin + Flavin (rxn57607)
Consumed in:
- S-Adenosyl-L-methionine + 5-Hydroxyxanthotoxin <=> S-Adenosyl-homocysteine + Isopimpinellin (rxn12179, EC 2.1.1.69)